iECBD_1354: Alternate Carbon Metabolism
Organism: Escherichia coli 'BL21-Gold(DE3)pLysS AG'
192 reactions and 168 genes.

- 3-hydroxycinnamic acid + H+ + NADH + O2 -> 2,3-dihydroxicinnamic acid + H2O + NAD+ in the cytosol. 3-hydroxycinnamate hydroxylase (EC 1.14.13.127), encoded by ECBD_3310. Rhea 27849, 27847; KEGG R06787; MetaNetX MNXR94893.
- 2,3-dihydroxicinnamic acid + O2 -> H+ + 2-hydroxy-6-ketononatrienedioate in the cytosol. 2,3-dihydroxycinnamate 1,2-dioxygenase (EC 1.13.11.16), encoded by ECBD_3309. KEGG R06788; MetaNetX MNXR97379.
- H2O + 2-hydroxy-6-ketononatrienedioate -> Fumarate + H+ + 2-Oxopent-4-enoate in the cytosol. 2-hydroxy-6-ketononotrienedioate hydrolase (EC 3.7.1.14), encoded by ECBD_3308. MetaNetX MNXR138519.
- H2O + 2-Oxopent-4-enoate -> 4-Hydroxy-2-oxopentanoate in the cytosol. 2-oxopent-4-enoate hydratase (EC 4.2.1.80), encoded by ECBD_3307. Rhea 22582, 22581; MetaNetX MNXR126136.
- 4-Hydroxy-2-oxopentanoate -> Acetaldehyde + Pyruvate in the cytosol. 4-hydroxy-2-oxopentanoate aldolase (EC 4.1.3.39, 4.1.2.n4), encoded by ECBD_3305. KEGG R00750; MetaNetX MNXR100679.
- Acetaldehyde + H2O + NAD+ -> Acetate + 2 H+ + NADH in the cytosol. Aldehyde dehydrogenase (acetaldehyde, NAD) (EC 1.2.1.3, 1.2.1.5), encoded by ECBD_2317. Rhea 25294, 25297; KEGG R00710; MetaNetX MNXR95749.
- Acetaldehyde + H2O + NADP+ -> Acetate + 2 H+ + NADPH in the cytosol. Aldehyde dehydrogenase (acetaldehyde, NADP) (EC 1.2.1.4, 1.2.1.-, 1.2.1.5), encoded by ECBD_0142. Rhea 25298, 25300; KEGG R00711; MetaNetX MNXR95750.
- 2-Dehydro-3-deoxy-D-galactonate 6-phosphate <-> Glyceraldehyde 3-phosphate + Pyruvate in the cytosol. 2-dehydro-3-deoxy-6-phosphogalactonate aldolase (EC 4.1.2.21, 4.1.2.55), encoded by ECBD_0010. Rhea 24464, 24466; KEGG R01064; MetaNetX MNXR97220.
- D-Tagatose 1,6-biphosphate <-> Dihydroxyacetone phosphate + Glyceraldehyde 3-phosphate in the cytosol. Tagatose-bisphosphate aldolase (EC 4.1.2.40), encoded by (ECBD_0610 and ECBD_0603) or (ECBD_1562 and ECBD_1561). Rhea 22949, 22950; KEGG R01069; MetaNetX MNXR104798.
- L-Fuculose 1-phosphate <-> Dihydroxyacetone phosphate + L-Lactaldehyde in the cytosol. L-fuculose 1-phosphate aldolase (EC 4.1.2.17), encoded by ECBD_0986 or fucA. Rhea 12934, 12936; KEGG R02262; MetaNetX MNXR99470.
- Glycerol 3-phosphate + NADP+ <-> Dihydroxyacetone phosphate + H+ + NADPH in the cytosol. Glycerol-3-phosphate dehydrogenase (NADP) (EC 1.1.1.94), encoded by ECBD_0117. Rhea 11096, 11099; KEGG R00844; MetaNetX MNXR99877.
- L-Rhamnulose 1-phosphate <-> Dihydroxyacetone phosphate + L-Lactaldehyde in the cytosol. Rhamnulose-1-phosphate aldolase (EC 4.1.2.19), encoded by ECBD_4122. Rhea 19689, 19691; KEGG R02263; MetaNetX MNXR104043.
- H2O + L-Lactaldehyde + NAD+ -> 2 H+ + L-Lactate + NADH in the cytosol. Lactaldehyde dehydrogenase (EC 1.2.1.22), encoded by ECBD_2225. Rhea 14279, 14277; KEGG R01446; MetaNetX MNXR101018.
- H+ + L-Lactaldehyde + NADH <-> (S)-Propane-1,2-diol + NAD+ in the cytosol. Lacaldehyde reductase (S-propane-1,2-diol forming) (EC 1.1.1.77), encoded by ECBD_0929. Rhea 15936, 15935; KEGG R02258; MetaNetX MNXR95714.
- Methylisocitrate <-> Pyruvate + Succinate in the cytosol. Methylisocitrate lyase (EC 4.1.3.30), encoded by ECBD_3326. Rhea 16812, 16811; KEGG R00409; MetaNetX MNXR101415.
- Propanoyl-CoA + Succinate -> Propionate (n-C3:0) + Succinyl-CoA in the cytosol. Propanoyl-CoA: succinate CoA-transferase (EC 2.8.3.1), encoded by ECBD_0818. MetaNetX MNXR103103.
- ATP + CoA + Propionate (n-C3:0) -> ADP + Phosphate + Propanoyl-CoA in the cytosol. Acetate-CoA ligase (ADP-forming) (EC 6.2.1.13), encoded by ECBD_3963. MetaNetX MNXR95221.
- H2O + Oxaloacetate + Propanoyl-CoA -> 2-Methylcitrate + CoA + H+ in the cytosol. 2-methylcitrate synthase (EC 2.3.3.5), encoded by ECBD_3324. Rhea 23781, 23780; KEGG R00931; MetaNetX MNXR101417.
- 2-Methylcitrate -> Cis-2-Methylaconitate + H2O in the cytosol. 2-methylcitrate dehydratase (EC 4.2.1.79), encoded by ECBD_3323. Rhea 17725, 17728; KEGG R04424; MetaNetX MNXR101413.
- Cis-2-Methylaconitate + H2O <-> Methylisocitrate in the cytosol. 2-methylisocitrate dehydratase (EC 4.2.1.99), encoded by ECBD_3501. Rhea 17943, 17944; KEGG R04425; MetaNetX MNXR101580.
- Phosphate + Propanoyl-CoA -> CoA + Propanoyl phosphate in the cytosol. Phosphate acetyltransferase (EC 2.3.1.8, 2.3.1.222), encoded by ECBD_1362. Rhea 28046, 28049; KEGG R00921; MetaNetX MNXR102416.
- ADP + Propanoyl phosphate <-> ATP + Propionate (n-C3:0) in the cytosol. Propionate kinase (EC 2.7.2.15), encoded by ECBD_0625. MetaNetX MNXR95897.
- Succinyl-CoA -> (S)-Methylmalonyl-CoA in the cytosol. Methylmalonyl-CoA mutase, encoded by ECBD_0821. MetaNetX MNXR101660.
- H+ + (S)-Methylmalonyl-CoA -> CO2 + Propanoyl-CoA in the cytosol. Methylmalonyl-CoA decarboxylase (EC 4.1.1.9, 4.1.1.41), encoded by ECBD_0819. Rhea 21398, 21397; KEGG R00923; MetaNetX MNXR101656.
- Succinyl-CoA -> (R)-Methylmalonyl-CoA in the cytosol. Methylmalonyl-CoA mutase (EC 5.4.99.2), encoded by ECBD_0821. Rhea 22891, 22888; KEGG R00833; MetaNetX MNXR101661.
- 3-(3-hydroxy-phenyl)propionate + H+ + NADH + O2 -> 3-(2,3-Dihydroxyphenyl)propanoate + H2O + NAD+ in the cytosol. 3-(3-hydroxy-phenyl)propionate hydroxylase (EC 1.14.13.127), encoded by ECBD_3310. Rhea 24786, 24787; KEGG R06786; MetaNetX MNXR94903.
- 3-(2,3-Dihydroxyphenyl)propanoate + O2 -> H+ + 2-Hydroxy-6-oxonona-2,4-diene-1,9-dioate in the cytosol. 2,3-dihydroxypheylpropionate 1,2-dioxygenase (EC 1.13.11.16), encoded by ECBD_3309. Rhea 23840, 23843; KEGG R04376; MetaNetX MNXR100695.
- H2O + 2-Hydroxy-6-oxonona-2,4-diene-1,9-dioate -> H+ + 2-Oxopent-4-enoate + Succinate in the cytosol. 2-hydroxy-6-ketonona-2,4-dienedioic acid hydrolase (EC 3.7.1.14), encoded by ECBD_3308. MetaNetX MNXR138518.
- 1,4-alpha-D-glucan -> Maltohexaose in the cytosol. Alpha-amylase, encoded by ECBD_1715. MetaNetX MNXR95153.
- Maltose + Maltohexaose -> D-Glucose + Maltoheptaose in the cytosol. Amylomaltase (maltohexaose) (EC 2.4.1.25), encoded by ECBD_0329. MetaNetX MNXR95803.
- Acetyl-CoA + D-Glucose <-> 6-Acetyl-D-glucose + CoA in the cytosol. D-glucose O-acetyltransferase (EC 2.3.1.79), encoded by ECBD_3197. MetaNetX MNXR143129.
- D-Glucose <-> D-Fructose in the cytosol. Xylose isomerase (EC 5.3.1.5), encoded by ECBD_0169. Rhea 28546, 28547; KEGG R00307; MetaNetX MNXR105254.
- ATP + D-Fructose -> ADP + D-Fructose 6-phosphate + H+ in the cytosol. Hexokinase (D-fructose:ATP) (EC 2.7.1.1, 2.7.1.4), encoded by ECBD_3267. KEGG R00867; MetaNetX MNXR100614.
- Allulose 6-phosphate <-> D-Fructose 6-phosphate in the cytosol. Allulose 6-phosphate epimerase (EC 5.1.3.-), encoded by ECBD_3945. KEGG R09031; MetaNetX MNXR95774.
- D-Fructose 6-phosphate + H2O -> D-Fructose + Phosphate in the cytosol. D-fructose 6-phosphate phosphatase, encoded by ECBD_2801. MetaNetX MNXR99077.
- D-Mannitol 1-phosphate + NAD+ <-> D-Fructose 6-phosphate + H+ + NADH in the cytosol. Mannitol-1-phosphate 5-dehydrogenase (EC 1.1.1.17), encoded by ECBD_0128. Rhea 19664, 19663; KEGG R02703; MetaNetX MNXR101311.
- D-Mannose 6-phosphate <-> D-Fructose 6-phosphate in the cytosol. Mannose-6-phosphate isomerase (EC 5.3.1.8), encoded by ECBD_2033. KEGG R01819; MetaNetX MNXR101382.
- NAD+ + D-Sorbitol 6-phosphate <-> D-Fructose 6-phosphate + H+ + NADH in the cytosol. Sorbitol-6-phosphate dehydrogenase (EC 1.1.1.140), encoded by ECBD_1020. Rhea 19840, 19839; KEGG R05607; MetaNetX MNXR104285.
- H2O + Maltoheptaose -> D-Glucose + Maltohexaose in the cytosol. Maltodextrin glucosidase (maltoheptaose) (EC 3.2.1.20), encoded by ECBD_3258. MetaNetX MNXR101623.
- H2O + Maltohexaose -> D-Glucose + Maltopentaose in the cytosol. Maltodextrin glucosidase (maltohexaose) (EC 3.2.1.20), encoded by ECBD_3258. MetaNetX MNXR101622.
- Maltose + Maltopentaose -> D-Glucose + Maltohexaose in the cytosol. Amylomaltase (maltopentaose) (EC 2.4.1.25), encoded by ECBD_0329. MetaNetX MNXR95802.
- Maltohexaose + Phosphate <-> D-Glucose 1-phosphate + Maltopentaose in the cytosol. Maltodextrin phosphorylase (maltohexaose) (EC 2.4.1.1), encoded by ECBD_0328. Rhea 29683, 29684; MetaNetX MNXR101633.
- Maltopentaose + Phosphate <-> D-Glucose 1-phosphate + Maltotetraose in the cytosol. Maltodextrin phosphorylase (maltopentaose) (EC 2.4.1.1), encoded by ECBD_0328. Rhea 29650, 29647; MetaNetX MNXR101632.
- Maltoheptaose + Phosphate <-> D-Glucose 1-phosphate + Maltohexaose in the cytosol. Maltodextrin phosphorylase (maltoheptaose) (EC 2.4.1.1), encoded by ECBD_0328. MetaNetX MNXR101634.
- D-Glucose 1-phosphate <-> D-Glucose 6-phosphate in the cytosol. Phosphoglucomutase (EC 5.4.2.2, 5.4.2.8, 5.4.2.5), encoded by ECBD_1030 or ECBD_2973. KEGG R08639; MetaNetX MNXR102548.
- Fructoselysine Phosphate + H2O <-> D-Glucose 6-phosphate + L-Lysine in the cytosol. Fructoselysine phosphate deglycase, encoded by ECBD_0377. MetaNetX MNXR99653.
- D-Glucose 6-phosphate + UDPglucose -> H+ + Alpha,alpha'-Trehalose 6-phosphate + UDP in the cytosol. Alpha,alpha-trehalose-phosphate synthase (UDP-forming) (EC 2.4.1.15), encoded by ECBD_1744. Rhea 18890, 18891; KEGG R00836, R06043; MetaNetX MNXR143415.
- H2O + Alpha,alpha'-Trehalose 6-phosphate -> D-Glucose 6-phosphate + D-Glucose in the cytosol. Trehalose-6-phosphate hydrolase (EC 3.2.1.93, 3.2.1.122), encoded by ECBD_3794. Rhea 23009, 23010; KEGG R06113, R00837; MetaNetX MNXR104925.
- H2O + Alpha,alpha'-Trehalose 6-phosphate -> Phosphate + Trehalose in the cytosol. Trehalose-phosphatase (EC 3.1.3.12), encoded by ECBD_1743. Rhea 23420, 23423; KEGG R02778, R06228; MetaNetX MNXR104926.
- H2O + Trehalose -> 2 D-Glucose in the cytosol. Alpha,alpha-trehalase (EC 3.2.1.28), encoded by ECBD_0220. Rhea 20868, 20869; KEGG R00010, R06103; MetaNetX MNXR95163.
- Maltose + Maltotetraose -> D-Glucose + Maltopentaose in the cytosol. Amylomaltase (maltotetraose) (EC 2.4.1.25), encoded by ECBD_0329. MetaNetX MNXR95801.
- H2O + Maltopentaose -> D-Glucose + Maltotetraose in the cytosol. Maltodextrin glucosidase (maltopentaose) (EC 3.2.1.20, 3.2.1.74), encoded by ECBD_3258. MetaNetX MNXR101621.
- H2O + Maltotetraose -> D-Glucose + Maltotriose in the cytosol. Maltodextrin glucosidase (maltotetraose), encoded by ECBD_3258. MetaNetX MNXR101620.
- Maltose + Maltotriose -> D-Glucose + Maltotetraose in the cytosol. Amylomaltase (maltotriose) (EC 2.4.1.25), encoded by ECBD_0329. MetaNetX MNXR95800.
- H2O + Maltotriose -> D-Glucose + Maltose in the cytosol. Maltodextrin glucosidase (maltotriose) (EC 3.2.1.20), encoded by ECBD_3258. MetaNetX MNXR101619.
- Acetyl-CoA + Maltose <-> Acetyl-maltose + CoA in the cytosol. Maltose O-acetyltransferase (EC 2.3.1.79), encoded by ECBD_3197. KEGG R01556, R06251; MetaNetX MNXR101351.
- 1,4-alpha-D-glucan -> Maltohexaose in the periplasm. Alpha-amylase (periplasm), encoded by ECBD_0163. MetaNetX MNXR95153.
- Arbutin 6-phosphate + H2O -> D-Glucose 6-phosphate + Hydroquinone in the cytosol. Arbutin 6-phosphate glucohydrolase (EC 3.2.1.86), encoded by ECBD_0836. MetaNetX MNXR95165.
- Acetoacetate + Acetyl-CoA -> Acetoacetyl-CoA + Acetate in the cytosol. Acetyl-CoA:acetoacetyl-CoA transferase (EC 2.8.3.9, 2.8.3.8), encoded by ECBD_1438 and ECBD_1437. Rhea 27809, 27807; KEGG R01359; MetaNetX MNXR95193.
- Adenosine + H2O -> Adenine + D-Ribose in the cytosol. Adenosine hydrolase (EC 3.2.2.8, 3.2.2.7, 3.2.2.1), encoded by ECBD_3586. Rhea 18672, 18671; KEGG R01245; MetaNetX MNXR95459.
- ATP + D-Ribose -> ADP + H+ + Alpha-D-Ribose 5-phosphate in the cytosol. Ribokinase (EC 2.7.1.15), encoded by ECBD_4278. MetaNetX MNXR103431.
- Alpha-D-Ribose 1-phosphate <-> Alpha-D-Ribose 5-phosphate in the cytosol. Phosphopentomutase (EC 5.4.2.7, 5.4.2.2), encoded by ECBD_0367 or ECBD_3637. MetaNetX MNXR103115.
- H2O + Alpha-D-Ribose 5-phosphate -> Phosphate + D-Ribose in the cytosol. Ribose 5-phosphate phosphatase, encoded by ECBD_2801. MetaNetX MNXR103410.
- N-acetylmuramate 6-phosphate + H2O -> N-Acetyl-D-glucosamine 6-phosphate + D-Lactate in the cytosol. N-acetylmuramate 6-phosphate hydrolase (EC 4.2.1.126), encoded by ECBD_1253. Rhea 26411, 26410; KEGG R08555; MetaNetX MNXR95273.
- N-Acetyl-D-glucosamine 6-phosphate + H2O -> Acetate + D-Glucosamine 6-phosphate in the cytosol. N-acetylglucosamine-6-phosphate deacetylase (EC 3.5.1.25), encoded by ECBD_2985. Rhea 22936, 22938; KEGG R02059; MetaNetX MNXR95528.
- D-Glucosamine 6-phosphate + H2O -> D-Fructose 6-phosphate + Ammonium in the cytosol. Glucosamine-6-phosphate deaminase (EC 3.5.99.6), encoded by ECBD_2984. KEGG R00765; MetaNetX MNXR99905.
- N-Acetyl-D-mannosamine 6-phosphate <-> N-Acetyl-D-glucosamine 6-phosphate in the cytosol. N-acetylmannosamine 6-phosphate epimerase (EC 5.1.3.9), encoded by ECBD_0524. Rhea 25259, 25257; KEGG R02087; MetaNetX MNXR95804.
- N-Acetylneuraminate -> N-Acetyl-D-mannosamine + Pyruvate in the cytosol. N-Acetylneuraminate lyase (EC 4.1.3.3), encoded by ECBD_0522. Rhea 23297, 23298; KEGG R01811; MetaNetX MNXR95296.
- N-Acetyl-D-mannosamine + ATP -> N-Acetyl-D-mannosamine 6-phosphate + ADP + H+ in the cytosol. N-acetyl-D-mannosamine kinase (EC 2.7.1.60), encoded by ECBD_0525. Rhea 25253, 25256; KEGG R02705; MetaNetX MNXR95805.
- D-Glyceraldehyde + H+ + NADH <-> Glycerol + NAD+ in the cytosol. Alcohol dehydrogenase (glycerol) (EC 1.1.1.72, 1.1.1.21), encoded by ECBD_3301. Rhea 30029, 30027; KEGG R01036; MetaNetX MNXR95709.
- Glycerol + NAD+ -> Dihydroxyacetone + H+ + NADH in the cytosol. Glycerol dehydrogenase (EC 1.1.1.6), encoded by ECBD_4078. Rhea 13770, 13772; KEGG R01034; MetaNetX MNXR100326.
- Dihydroxyacetone + Phosphoenolpyruvate -> Dihydroxyacetone phosphate + Pyruvate in the cytosol. Dihydroxyacetone phosphotransferase (EC 2.7.1.121), encoded by ECBD_2422 and ECBD_2423 and ECBD_2424 and ECBD_1266 and ECBD_1265. Rhea 18383, 18382; KEGG R01012; MetaNetX MNXR97364.
- ATP + Glycerol -> ADP + Glycerol 3-phosphate + H+ in the cytosol. Glycerol kinase (EC 2.7.1.30), encoded by ECBD_4098. Rhea 21644, 21645; KEGG R00847; MetaNetX MNXR100348.
- Glycerol 3-phosphate + H2O -> Glycerol + Phosphate in the cytosol. Glycerol-3-phosphatase (EC 3.1.3.2, 3.1.3.21), encoded by ECBD_2801. KEGG R00841; MetaNetX MNXR99894.
- H2O + NAD+ + Phenylacetaldehyde <-> 2 H+ + NADH + Phenylacetic acid in the cytosol. Aldehyde dehydrogenase (phenylacetaldehyde, NAD) (EC 1.2.1.5, 1.2.1.39), encoded by ECBD_2238. Rhea 21392, 21395; KEGG R02536; MetaNetX MNXR95743.
- H2O + NADP+ + Propanal -> 2 H+ + NADPH + Propionate (n-C3:0) in the cytosol. Aldehyde dehydrogenase (propanal, NADP), encoded by ECBD_0142. MetaNetX MNXR95754.
- Butanal + H2O + NAD+ -> Butyrate (n-C4:0) + 2 H+ + NADH in the cytosol. Aldehyde dehydrogenase (butanal, NAD), no gene assigned. MetaNetX MNXR95755.
- Acetyl-CoA + Butyrate (n-C4:0) -> Acetate + Butanoyl-CoA in the cytosol. Acetyl-CoA:butyrate-CoA transferase (EC 2.8.3.8), encoded by ECBD_1438 and ECBD_1437. MetaNetX MNXR96217.
- D-Allose + ATP -> ADP + D-Allose 6-phosphate + H+ in the cytosol. Allose kinase (EC 2.7.1.55), encoded by ECBD_3946. KEGG R03576; MetaNetX MNXR95765.
- D-Allose 6-phosphate <-> Allulose 6-phosphate in the cytosol. Allose 6-phosphate isomerase (EC 5.3.1.6), encoded by ECBD_3940. Rhea 28430, 28433; KEGG R09030; MetaNetX MNXR95766.
- Allantoate + 2 H2O + 2 H+ -> CO2 + 2 Ammonium + (-)-Ureidoglycolate in the cytosol. Allantoate amidohydrolase (EC 3.5.3.9), encoded by ECBD_3142. Rhea 32279, 32281; MetaNetX MNXR95768.
- NAD+ + (-)-Ureidoglycolate -> H+ + NADH + Oxalureate in the cytosol. Ureidoglycolate dehydrogenase (EC 1.1.1.154, 1.1.1.350), encoded by ECBD_3141. Rhea 15330, 15331; KEGG R02935; MetaNetX MNXR105152.
- L-Arabinose <-> L-Ribulose in the cytosol. L-arabinose isomerase (EC 5.3.1.4, 5.3.1.5), encoded by ECBD_3555. MetaNetX MNXR95922.
- ATP + L-Ribulose -> ADP + H+ + L-Ribulose 5-phosphate in the cytosol. L-ribulokinase (L-ribulose) (EC 2.7.1.16), encoded by ECBD_3554. Rhea 22075, 22072; KEGG R02439; MetaNetX MNXR103433.
- L-Ribulose 5-phosphate <-> D-Xylulose 5-phosphate in the cytosol. L-ribulose-phosphate 4-epimerase (EC 5.1.3.4), encoded by ECBD_3836 or ECBD_0151 or ECBD_3556. Rhea 22370, 22371; KEGG R05850; MetaNetX MNXR103434.
- D-Altronate -> 2-Dehydro-3-deoxy-D-gluconate + H2O in the cytosol. Altronate hydrolase (EC 4.2.1.7), encoded by ECBD_0649. Rhea 15959, 15960; KEGG R01540; MetaNetX MNXR138045.
- 2-Dehydro-3-deoxy-D-gluconate + ATP -> 2-Dehydro-3-deoxy-D-gluconate 6-phosphate + ADP + H+ in the cytosol. 2-dehydro-3-deoxygluconokinase (EC 2.7.1.45, 2.7.1.178), encoded by ECBD_0213. Rhea 14799, 14797; KEGG R01541; MetaNetX MNXR138209.
- L-ascorbate-6-phosphate + H2O -> 3-keto-L-gulonate-6-phosphate + H+ in the cytosol. L-ascorbate 6-phosphate lactonase (EC 3.1.1.-), encoded by ECBD_3842. Rhea 28803, 28804; KEGG R07677; MetaNetX MNXR138067.
- 3-keto-L-gulonate-6-phosphate + H+ -> CO2 + L-Xylulose 5-phosphate in the cytosol. 3-keto-L-gulonate 6-phosphate decarboxylase (EC 4.1.1.85), encoded by ECBD_3838 or ECBD_0153. Rhea 14353, 14356; KEGG R07125; MetaNetX MNXR100935.
- L-Xylulose 5-phosphate -> L-Ribulose 5-phosphate in the cytosol. L-xylulose 5-phosphate 3-epimerase (EC 5.-.-.-, 5.1.3.22), encoded by ECBD_3837. Rhea 18498, 18500; KEGG R03244; MetaNetX MNXR105224.
- Trans-Cinnamate + H+ + NADH + O2 -> Cis-3-(3-carboxyethenyl)-3,5-cyclohexadiene-1,2-diol + NAD+ in the cytosol. Cinnamate dioxygenase (EC 1.14.12.19), encoded by ECBD_1146 and ECBD_1145 and ECBD_1144 and ECBD_1142. Rhea 25060, 25058; KEGG R06783; MetaNetX MNXR96722.
- Cis-3-(3-carboxyethenyl)-3,5-cyclohexadiene-1,2-diol + NAD+ -> 2,3-dihydroxicinnamic acid + H+ + NADH in the cytosol. 2,3-dihydroxycinnamate dehydrogenase (EC 1.3.1.87), encoded by ECBD_1143. Rhea 25068, 25067; KEGG R06785; MetaNetX MNXR97378.
- Cytidine + H2O -> Cytosine + D-Ribose in the cytosol. Cytidine hydrolase (EC 3.2.2.3, 3.2.2.8), encoded by ECBD_1496 or ECBD_3002 or ECBD_3586. Rhea 27958, 27959; KEGG R02137; MetaNetX MNXR97040.
- 2,3-diaminopropionate + H2O -> 2 Ammonium + Pyruvate in the cytosol. 2,3-diaminopropionate amonnia lyase (EC 4.3.1.15), encoded by ECBD_0866. Rhea 22085, 22087; KEGG R00195; MetaNetX MNXR97138.
- Diacetylchitobiose-6-phosphate + H2O -> N-Acetyl-D-glucosamine 6-phosphate + N-Acetyl-D-glucosamine in the cytosol. Diacetylchitobiose-6-phosphate hydrolase, encoded by ECBD_1911. MetaNetX MNXR96671.
- 6,7-Dihydropteridine + 3 H+ + NADPH -> NADP+ + 5,6,7,8-tetrahydropteridine in the cytosol. Dihydropteridine reductase (EC 1.5.1.34), encoded by ECBD_3084. Rhea 17867, 17866; KEGG R07355; MetaNetX MNXR97443. Closed in the default model.
- 6,7-Dihydropteridine + 3 H+ + NADH -> NAD+ + 5,6,7,8-tetrahydropteridine in the cytosol. Dihydropteridine reductase (NADH) (EC 1.5.1.34), encoded by ECBD_3084. Rhea 17871, 17869; KEGG R07354; MetaNetX MNXR97444. Closed in the default model.
- 2,5-diketo-D-gluconate + H+ + NADPH -> 2-Dehydro-L-gulonate + NADP+ in the cytosol. 2,5-diketo-D-gluconate reductase, encoded by ECBD_3417 or ECBD_0728. MetaNetX MNXR97489.
- 2-Dehydro-L-gulonate + H+ + NADH -> D-Gluconate + NAD+ in the cytosol. 2-Dehydro-L-gulonate reductase to gluconate (NADH), encoded by ECBD_0184. MetaNetX MNXR94785.
- 5-Dehydro-D-gluconate + H+ + NADPH <-> D-Gluconate + NADP+ in the cytosol. 5-dehydro-D-gluconate reductase (EC 1.1.1.69), encoded by ECBD_3770. Rhea 23937, 23939; KEGG R01740; MetaNetX MNXR95065.
- ATP + D-Gluconate -> 6-Phospho-D-gluconate + ADP + H+ in the cytosol. Gluconokinase (EC 2.7.1.12), encoded by ECBD_3768 or ECBD_0306. Rhea 19434, 19436; KEGG R01737; MetaNetX MNXR100390.
- 2-Dehydro-L-gulonate + H+ + NADPH -> D-Gluconate + NADP+ in the cytosol. 2-Dehydro-L-gulonate reductase to gluconate (NADPH), encoded by ECBD_0184. MetaNetX MNXR94786.
- 2-Dehydro-L-gulonate + H+ + NADH -> L-Idonate + NAD+ in the cytosol. 2-dehydro-L-gulonate reductase (NADH), encoded by ECBD_0184. MetaNetX MNXR94787.
- 5-Dehydro-D-gluconate + H+ + NADH <-> L-Idonate + NAD+ in the cytosol. L-idonate 5-dehydrogenase (EC 1.1.1.264, 1.1.1.366), encoded by ECBD_3769. Rhea 21175, 21173; KEGG R05683; MetaNetX MNXR100801.
- 2-Dehydro-L-gulonate + H+ + NADPH -> L-Idonate + NADP+ in the cytosol. 2-dehydro-L-gulonate reductase (NADPH), encoded by ECBD_0184. MetaNetX MNXR94788.
- 2,3-Dioxo-L-gulonate + H+ + NADH -> 3-Dehydro-L-gulonate + NAD+ in the cytosol. 2,3 dioxo-L-gulonate reductase (EC 1.1.1.130), encoded by ECBD_0159. Rhea 21927, 21925; KEGG R02637; MetaNetX MNXR97688.
- 3-Dehydro-L-gulonate + ATP -> 3-keto-L-gulonate-6-phosphate + ADP + H+ in the cytosol. 3-keto-L-gulonate kinase (EC 2.7.1.53), encoded by ECBD_0154. Rhea 28222, 28223; KEGG R07127; MetaNetX MNXR94909.
- 2,5-diketo-D-gluconate + H+ + NADH -> 5-Dehydro-D-gluconate + NAD+ in the cytosol. 2,5-diketo-D-gluconate reductase (NADH), encoded by ECBD_0184. Rhea 30103, 30105; MetaNetX MNXR97490.
- 5-Dehydro-D-gluconate + H+ + NADPH -> L-Idonate + NADP+ in the cytosol. L-indonate 5-dehydrogenase (NADP) (EC 1.1.1.264), encoded by ECBD_3769. Rhea 21176, 21179; KEGG R05684; MetaNetX MNXR100802.
- 2,5-diketo-D-gluconate + H+ + NADPH -> 5-Dehydro-D-gluconate + NADP+ in the cytosol. 2,5-diketo-D-gluconate reductase (NADPH) (EC 1.1.1.215), encoded by ECBD_0184. Rhea 27637, 27635; KEGG R08879; MetaNetX MNXR97491.
- L-Fucose <-> L-fuculose in the cytosol. L-fucose isomerase (EC 5.3.1.3), encoded by ECBD_0920. MetaNetX MNXR99468.
- ATP + L-fuculose -> ADP + L-Fuculose 1-phosphate + H+ in the cytosol. L-fuculokinase (EC 2.7.1.51), encoded by ECBD_0919. Rhea 12376, 12378; KEGG R03241; MetaNetX MNXR99469.
- ATP + D-Fructose 1-phosphate -> ADP + D-Fructose 1,6-bisphosphate + H+ in the cytosol. Fructose-1-phosphate kinase (EC 2.7.1.56), encoded by ECBD_1490. Rhea 14216, 14213; MetaNetX MNXR99652.
- Psicoselysine <-> Fructoselysine in the cytosol. Fructoselysine 3-epimerase, encoded by ECBD_0376. Rhea 28391, 28390; MetaNetX MNXR99654.
- ATP + Fructoselysine -> ADP + Fructoselysine Phosphate + H+ in the cytosol. Fructoselysine Kinase, encoded by ECBD_0375. MetaNetX MNXR99655.
- Glycerol 2-phosphate + H2O -> Glycerol + Phosphate in the cytosol. Glycerol-2-phosphate phosphatase (EC 3.1.3.19), encoded by ECBD_1151. Rhea 13106, 13108; KEGG R01043; MetaNetX MNXR99852.
- Glycerol 2-phosphate + H2O -> Glycerol + Phosphate in the periplasm. Glycerol 2-phosphate phosphatase (periplasmic) (EC 3.1.3.19), encoded by ECBD_3977. Rhea 13106, 13108; KEGG R01043; MetaNetX MNXR99852.
- D-tartrate -> H2O + Oxaloacetate in the cytosol. D(-)-tartrate dehydratase (EC 4.2.1.81), encoded by ECBD_2034. Rhea 18289, 18291; KEGG R00340; MetaNetX MNXR97802.
- D-Galactarate -> 5-Dehydro-4-deoxy-D-glucarate + H2O in the cytosol. Galactarate dehydratase (EC 4.2.1.42), encoded by ECBD_0614. Rhea 16008, 16006; KEGG R05608; MetaNetX MNXR99955.
- 5-Dehydro-4-deoxy-D-glucarate -> 2-Hydroxy-3-oxopropanoate + Pyruvate in the cytosol. 5-dehydro-4-deoxyglucarate aldolase (EC 4.1.2.20), encoded by ECBD_0616. Rhea 27727, 27726; KEGG R02754; MetaNetX MNXR100219.
- Hydroxypyruvate <-> 2-Hydroxy-3-oxopropanoate in the cytosol. Hydroxypyruvate isomerase (EC 5.3.1.22), encoded by ECBD_3149. Rhea 11955, 11954; KEGG R01394; MetaNetX MNXR100692.
- 2-Hydroxy-3-oxopropanoate + H+ + NADH <-> (R)-Glycerate + NAD+ in the cytosol. Tartronate semialdehyde reductase (EC 1.1.1.60), encoded by ECBD_3148 or ECBD_0617. Rhea 18846, 18845; KEGG R01745; MetaNetX MNXR100682.
- D-Glucarate -> 5-Dehydro-4-deoxy-D-glucarate + H2O in the cytosol. Glucarate dehydratase (EC 4.2.1.40), encoded by ECBD_0941 or ECBD_0942. Rhea 14574, 14576; KEGG R02752; MetaNetX MNXR100220.
- L-Galactonate + NAD+ -> H+ + NADH + D-Tagaturonate in the cytosol. L-galactonate oxidoreductase (EC 1.1.1.), encoded by ECBD_3661. Rhea 30184, 30186; MetaNetX MNXR99956.
- D-Galacturonate <-> D-Tagaturonate in the cytosol. Glucuronate isomerase (D-galacturonate) (EC 5.3.1.12), encoded by ECBD_0648. KEGG R01983; MetaNetX MNXR100469.
- D-Altronate + NAD+ <-> H+ + NADH + D-Tagaturonate in the cytosol. Tagaturonate reductase (EC 1.1.1.58), encoded by ECBD_2121. Rhea 17816, 17814; KEGG R02555; MetaNetX MNXR104710.
- D-Galactonate -> 2-Dehydro-3-deoxy-D-galactonate + H2O in the cytosol. Galactonate dehydratase (EC 4.2.1.140, 4.2.1.6), encoded by ECBD_0011. Rhea 18651, 18652; KEGG R03033; MetaNetX MNXR99957.
- 2-Dehydro-3-deoxy-D-galactonate + ATP -> 2-Dehydro-3-deoxy-D-galactonate 6-phosphate + ADP + H+ in the cytosol. 2-dehydro-3-deoxygalactonokinase (EC 2.7.1.58, 2.7.1.178), encoded by ECBD_0009. Rhea 16527, 16525; KEGG R03387; MetaNetX MNXR97213.
- Beta D-Galactose -> D-Galactose in the periplasm. Aldose-1-epimerase (EC 5.1.3.3), encoded by galM. Rhea 28677, 28675; MetaNetX MNXR99987.
- H2O + Melibiose -> D-Galactose + D-Glucose in the cytosol. A-galactosidase (melibiose) (EC 3.2.1.22), encoded by ECBD_3912. MetaNetX MNXR138470.
- ATP + D-Galactose <-> ADP + Alpha-D-Galactose 1-phosphate + H+ in the cytosol. Galactokinase (EC 2.7.1.6), encoded by ECBD_1610. Rhea 13556, 13554; KEGG R01092; MetaNetX MNXR99985.
- Galactitol 1-phosphate + NAD+ <-> H+ + NADH + D-Tagatose 6-phosphate in the cytosol. Galactitol-1-phosphate dehydrogenase (EC 1.1.1.251), encoded by ECBD_1566. KEGG R05571; MetaNetX MNXR100275.
- ATP + D-Tagatose 6-phosphate -> ADP + H+ + D-Tagatose 1,6-biphosphate in the cytosol. Phosphofructokinase (EC 2.7.1.11, 2.7.1.144, 2.7.1.56), encoded by ECBD_4108. Rhea 12420, 12421; KEGG R03236; MetaNetX MNXR102509.
- D-Glucuronate <-> D-Fructuronate in the cytosol. Glucuronate isomerase (D-glucuronate) (EC 5.3.1.12), encoded by ECBD_0648. Rhea 13051, 13050; KEGG R01482; MetaNetX MNXR100468.
- D-Mannonate + NAD+ <-> D-Fructuronate + H+ + NADH in the cytosol. Mannonate oxidoreductase (EC 1.1.1.57), encoded by ECBD_3712. Rhea 15729, 15732; KEGG R02454; MetaNetX MNXR101389.
- H+ + Hydroxypyruvate + NADH -> (R)-Glycerate + NAD+ in the cytosol. Hydroxypyruvate reductase (NADH) (EC 1.1.1.26, 1.1.1.29, 1.1.1.81), encoded by ECBD_2566 or ECBD_0184. Rhea 17906, 17907; KEGG R01388; MetaNetX MNXR100325.
- H+ + Hydroxypyruvate + NADPH -> (R)-Glycerate + NADP+ in the cytosol. Hydroxypyruvate reductase (NADPH) (EC 1.1.1.79, 1.1.1.81), encoded by ECBD_2566 or ECBD_0184. Rhea 18660, 18659; KEGG R01392; MetaNetX MNXR100336.
- Acetyl-CoA + Hexanoate (n-C6:0) -> Acetate + Hexanoyl-CoA (n-C6:0CoA) in the cytosol. Acetyl-CoA:hexanoate-CoA transferase (EC 2.8.3.8), encoded by ECBD_1438 and ECBD_1437. MetaNetX MNXR100751.
- H2O + Lactose -> D-Galactose + D-Glucose in the cytosol. B-galactosidase (EC 3.2.1.23, 3.2.1.108), encoded by ECBD_3313. Rhea 10077, 10078; KEGG R06114, R01100; MetaNetX MNXR101000.
- H2O + Lactose -> D-Galactose + D-Glucose in the periplasm. B-galactosidase (EC 3.2.1.23, 3.2.1.108), encoded by ECBD_1526. Rhea 10077, 10078; KEGG R06114, R01100; MetaNetX MNXR101000.
- D-Malate + NAD+ -> CO2 + NADH + Pyruvate in the cytosol. Malate decarboxylating oxidoreductase (decarboxylating) (EC 1.1.1.83), encoded by ECBD_1842. Rhea 18366, 18365; KEGG R00215; MetaNetX MNXR101339.
- L-Lyxose -> L-Xylulose in the cytosol. Lyxose isomerase (EC 5.3.1.-), encoded by ECBD_4121. KEGG R01906; MetaNetX MNXR138561.
- ATP + L-Xylulose -> ADP + H+ + L-Xylulose 5-phosphate in the cytosol. L-xylulokinase (EC 2.7.1.53), encoded by ECBD_3554 or ECBD_0154. Rhea 18871, 18872; KEGG R01901; MetaNetX MNXR138925.
- H2O + 2(alpha-D-Mannosyl-6-phosphate)-D-glycerate -> (R)-Glycerate + D-Mannose 6-phosphate in the cytosol. 2-O-alpha-mannosyl-6-phosphate-D-glycerate hydrolase (EC 3.2.1.170), encoded by ECBD_2929. KEGG R09645; MetaNetX MNXR101397.
- H2O + D-Mannose 6-phosphate -> D-Mannose + Phosphate in the cytosol. Mannose 6-phosphate phosphatase, encoded by ECBD_2801. Rhea 28556, 28557; MetaNetX MNXR101671.
- ATP + D-Mannose -> ADP + H+ + D-Mannose 6-phosphate in the cytosol. Hexokinase (D-mannose:ATP) (EC 2.7.1.1, 2.7.1.7), no gene assigned. Rhea 11028, 11030; KEGG R01326; MetaNetX MNXR95795.
- D-Mannose 1-phosphate <-> D-Mannose 6-phosphate in the cytosol. Phosphomannomutase (EC 5.4.2.8), encoded by ECBD_1607. Rhea 11141, 11143; KEGG R01818; MetaNetX MNXR101729.
- D-Mannonate -> 2-Dehydro-3-deoxy-D-gluconate + H2O in the cytosol. D-mannonate hydrolyase (EC 4.2.1.8), encoded by ECBD_3713. Rhea 20098, 20097; KEGG R05606; MetaNetX MNXR138624.
- 2-Oxobutanoate + CoA -> Formate + Propanoyl-CoA in the cytosol. 2-Oxobutanoate formate lyase (EC 2.3.1.54), encoded by ((ECBD_2693 and ECBD_2692) and ECBD_1101) or (ECBD_2693 and ECBD_2692) or (ECBD_2693 and ECBD_0626). Rhea 28055, 28056; KEGG R06987; MetaNetX MNXR102135.
- Formyl-CoA(4-) + Oxalate <-> Formate + Oxalyl-CoA in the cytosol. Formyl-CoA Transferase (EC 2.8.3.16), encoded by ECBD_1298. Rhea 16546, 16545; KEGG R07290; MetaNetX MNXR99616.
- H+ + Oxalyl-CoA -> CO2 + Formyl-CoA(4-) in the cytosol. Oxalyl-CoA decarboxylase (EC 4.1.1.8), encoded by ECBD_1299. Rhea 19335, 19336; KEGG R01908; MetaNetX MNXR102239.
- 2-Phosphoglycolate + H2O -> Glycolate + Phosphate in the cytosol. Phosphoglycolate phosphatase (EC 3.1.3.18), encoded by ECBD_0362. Rhea 14369, 14371; KEGG R01334; MetaNetX MNXR102543.
- Glycolate + Ubiquinone-8 -> Glyoxylate + Ubiquinol-8 in the cytosol. Glycolate oxidase, encoded by ECBD_0759 and ECBD_0761 and ECBD_0760. MetaNetX MNXR100339.
- Glycolate + Menaquinone 8 -> Glyoxylate + Menaquinol 8 in the cytosol. Glycolate oxidase, encoded by ECBD_0759 and ECBD_0761 and ECBD_0760. MetaNetX MNXR100340.
- 2-Demethylmenaquinone 8 + Glycolate -> 2-Demethylmenaquinol 8 + Glyoxylate in the cytosol. Glycolate oxidase, encoded by ECBD_0759 and ECBD_0761 and ECBD_0760. MetaNetX MNXR100341.
- 6 H2O + Myo-Inositol hexakisphosphate -> Myo-Inositol + 6 Phosphate in the periplasm. Phytase (periplasm), encoded by ECBD_2614. MetaNetX MNXR102659.
- 2-Deoxy-D-ribose 1-phosphate <-> 2-Deoxy-D-ribose 5-phosphate in the cytosol. Phosphopentomutase 2 (deoxyribose) (EC 5.4.2.7), encoded by ECBD_3637. Rhea 25208, 27660; KEGG R02749; MetaNetX MNXR103116.
- 2-Deoxy-D-ribose 5-phosphate -> Acetaldehyde + Glyceraldehyde 3-phosphate in the cytosol. Deoxyribose-phosphate aldolase (EC 4.1.2.4), encoded by ECBD_3639. Rhea 12823, 12822; KEGG R01066; MetaNetX MNXR97787.
- H+ + NADH + O2 + Phenylpropanoate -> Cis-3-(3-carboxyethyl)-3,5-cyclohexadiene-1,2-diol + NAD+ in the cytosol. Phenylpropanoate Dioxygenase (EC 1.14.12.19), encoded by ECBD_1146 and ECBD_1145 and ECBD_1144 and ECBD_1142. Rhea 20359, 20357; MetaNetX MNXR103134.
- Cis-3-(3-carboxyethyl)-3,5-cyclohexadiene-1,2-diol + NAD+ -> 3-(2,3-Dihydroxyphenyl)propanoate + H+ + NADH in the cytosol. 2,3-dihydroxyphenylpropionate dehydrogenase (EC 1.3.1.87), encoded by ECBD_1143. Rhea 25065, 25062; MetaNetX MNXR97434.
- L-Rhamnose <-> L-Rhamnulose in the cytosol. L-rhamnose isomerase (EC 5.3.1.14), encoded by ECBD_4121. Rhea 23161, 23163; KEGG R02437; MetaNetX MNXR104038.
- ATP + L-Rhamnulose -> ADP + H+ + L-Rhamnulose 1-phosphate in the cytosol. Rhamnulokinase (EC 2.7.1.5), encoded by ECBD_4120. Rhea 20119, 20117; KEGG R03014; MetaNetX MNXR104039.
- ATP + Alpha-D-Ribose 1-phosphate -> ADP + H+ + D-Ribose 1,5-bisphosphate in the cytosol. Ribose 1-phosphokinase, no gene assigned. Rhea 29776, 29775; MetaNetX MNXR103408.
- ATP + D-Ribose 1,5-bisphosphate -> ADP + 5-Phospho-alpha-D-ribose 1-diphosphate in the cytosol. Ribose-1,5-bisphosphokinase (EC 2.7.4.23), encoded by ECBD_3936. Rhea 20110, 20111; KEGG R06836; MetaNetX MNXR103407.
- H2O + Alpha-D-Ribose 5-phosphate -> Phosphate + D-Ribose in the periplasm. Ribose 5-phosphate phosphatase, encoded by ECBD_3977. MetaNetX MNXR103410.
- L-tartrate -> H2O + Oxaloacetate in the cytosol. L(+)-tartrate dehydratase (EC 4.2.1.32), encoded by ECBD_0680 and ECBD_0679. Rhea 15413, 15416; KEGG R00339; MetaNetX MNXR104718.
- 2-Oxoglutarate + O2 + Taurine -> Aminoacetaldehyde + CO2 + H+ + Sulfite + Succinate in the cytosol. Taurine dioxygenase (EC 1.14.11.17), encoded by ECBD_3293. Rhea 15909, 15910; KEGG R05320; MetaNetX MNXR104730.
- H2O + UDP-N-acetyl-D-galactosamine -> N-Acetyl-D-galactosamine 1-phosphate + 2 H+ + UMP in the periplasm. UDP-N-acetyl-D-galactosamine pyrophosphohydrolase (periplasm) (EC 3.6.1.45), encoded by ECBD_3176. MetaNetX MNXR105017.
- N-Acetyl-D-galactosamine 1-phosphate + H2O -> N-Acetyl-D-galactosamine + Phosphate in the periplasm. N-acetyl-D-galactosamine 1-phosphatase (periplasm) (EC 3.1.3.10), no gene assigned. MetaNetX MNXR95233.
- H2O + UDP-N-acetyl-D-glucosamine -> N-Acetyl-D-glucosamine 1-phosphate + 2 H+ + UMP in the periplasm. UDP-N-acetyl-D-glucosamine pyrophosphohydrolase (periplasm) (EC 3.6.1.45), encoded by ECBD_3176. MetaNetX MNXR105020.
- N-Acetyl-D-glucosamine 1-phosphate + H2O -> N-Acetyl-D-glucosamine + Phosphate in the periplasm. N-acetyl-D-glucosamine 1-phosphatase (periplasm) (EC 3.1.3.10), no gene assigned. MetaNetX MNXR95245.
- H2O + UDPgalactose -> Alpha-D-Galactose 1-phosphate + 2 H+ + UMP in the periplasm. UDPgalactose pyrophosphohydrolase (EC 3.6.1.45), encoded by ECBD_3176. MetaNetX MNXR105060.
- Alpha-D-Galactose 1-phosphate + H2O -> D-Galactose + Phosphate in the periplasm. D-galactose 1-phosphatase (EC 3.1.3.94), encoded by ECBD_2592. Rhea 29316, 29317; KEGG R10622; MetaNetX MNXR99922.
- H2O + Trehalose -> 2 D-Glucose in the periplasm. Alpha,alpha-trehalase (periplasm) (EC 3.2.1.28), encoded by ECBD_2425. Rhea 20868, 20869; KEGG R00010, R06103; MetaNetX MNXR95163.
- H2O + UDPglucose -> D-Glucose 1-phosphate + 2 H+ + UMP in the periplasm. UDPglucose pyrophosphohydrolase (EC 3.6.1.8, 3.6.1.45, 3.6.1.9), encoded by ECBD_3176. Rhea 29558, 29557; KEGG R00287; MetaNetX MNXR143430.
- H2O + UDP-D-glucuronate -> D-Glucuronate 1-phosphate + 2 H+ + UMP in the periplasm. UDP-D-glucuronate pyrophosphohydrolase (periplasm), encoded by ECBD_3176. Rhea 29562, 29559; MetaNetX MNXR105055.
- D-Glucuronate 1-phosphate + H2O -> D-Glucuronate + Phosphate in the periplasm. Glucuronate 1-phosphate phosphatase (periplasm), no gene assigned. MetaNetX MNXR100480.
- H2O + Uridine -> D-Ribose + Uracil in the cytosol. Uridine hydrolase (EC 3.2.2.3), encoded by ECBD_1496 or ECBD_3002 or ECBD_3586. Rhea 15580, 15578; KEGG R01080; MetaNetX MNXR105161.
- D-Xylose <-> D-Xylulose in the cytosol. Xylose isomerase (EC 5.3.1.5), encoded by ECBD_0169. Rhea 22818, 22816; KEGG R01432; MetaNetX MNXR105253.
- ATP + D-Xylulose -> ADP + H+ + D-Xylulose 5-phosphate in the cytosol. Xylulokinase (EC 2.7.1.17), encoded by ECBD_3554 or ECBD_0170. Rhea 10966, 10965; KEGG R01639; MetaNetX MNXR105255.
- Chitobiose-6-phosphate + H2O -> N-Acetyl-D-glucosamine 6-phosphate + N-Acetyl-D-glucosamine in the cytosol. Chitobiose-6-phosphate hydrolase, encoded by ECBD_1911. MetaNetX MNXR96671. Closed in the default model.
- 2-Hydroxyhepta-2-4-dienedioate + H2O -> 2,4-Dihydroxyhept-2-enedioate in the cytosol. 2hh24dd hydratase, encoded by ECBD_3670. MetaNetX MNXR137939.
- 2-Hydroxyhepta-2-4-dienedioate + H2O <-> 2,4-Dihydroxyhept-2-enedioate in the cytosol. 2hh24dd hydratase, encoded by ECBD_3670. MetaNetX MNXR137939.
- ATP + D-Tagatose-1-phosphate -> ADP + H+ + D-Tagatose 1,6-biphosphate in the cytosol. D Tagatose 1 phosphate kinase, encoded by ECBD_1922. MetaNetX MNXR104664.
- D Arabinose <-> D-Ribulose in the cytosol. L-fucose isomerase (EC 5.3.1.3), encoded by ECBD_0920. Rhea 13849, 13852; KEGG R01577; MetaNetX MNXR95909.
- ATP + D-Ribulose -> ADP + H+ + D-Ribulose 5-phosphate in the cytosol. D-ribulokinase (D-ribulose) (EC 2.7.1.16, 2.7.1.47), encoded by ECBD_0924. Rhea 17601, 17602; KEGG R01526; MetaNetX MNXR103432.
- D-Ribulose 5-phosphate <-> D-Arabinose 5-phosphate in the cytosol. Arabinose-5-phosphate isomerase (EC 5.3.1.13), encoded by ECBD_0545 or ECBD_1017. Rhea 23105, 23107; KEGG R01530; MetaNetX MNXR95132.
- N Acetyl D galactosamine 6 phosphate -> D-Tagatose 6-phosphate in the cytosol. Galactosamine-6-phosphate isomerase, encoded by ECBD_0599. MetaNetX MNXR95235.
- Gamma-glutamyl-gamma-butyraldehyde + H2O + NADP+ <-> Gamma-glutamyl-gamma aminobutyric acid + 2 H+ + NADPH in the cytosol. Gamma-glutamyl-gamma aminobutyric acid dehydrogenase (EC 1.2.1.-), encoded by ECBD_2317. Rhea 28410, 28412; KEGG R07418; MetaNetX MNXR100113.
- Gamma-glutamyl-gamma aminobutyric acid + H2O -> 4-Aminobutanoate + L-Glutamate in the cytosol. Gamma-glutamyl-gamma-aminobutyric acid hydrolase (EC 3.5.1.94), encoded by ECBD_2319. Rhea 19740, 19739; KEGG R07419; MetaNetX MNXR100114.
- ATP + L-Glutamate + Putrescine -> ADP + Gamma-glutamyl-putrescine + H+ + Phosphate in the cytosol. Gamma glutamyl putrescine synthase (EC 6.3.1.11), encoded by ECBD_2320. MetaNetX MNXR100132.
- Gamma-glutamyl-putrescine + H2O + O2 -> Gamma-glutamyl-gamma-butyraldehyde + Hydrogen peroxide + Ammonium in the cytosol. Gamma glutamyl putrescine oxidase, encoded by ECBD_2316. MetaNetX MNXR100131.